MNXR206917: reaction in the MetaNetX namespace

Reaction: Sm (D18:1/22:0), Sphingomyelin [side 1] + H(+) [side 2] + ADP [side 2] + phosphate [side 2] = Sm (D18:1/22:0), Sphingomyelin [side 2] + ATP [side 2] + H2O [side 2]
Mass and charge balanced. Transport between compartments.
Compounds:
- Sm (D18:1/22:0), Sphingomyelin (MNXM1560757; vmhM:sphmyln18122_hs), C45H92N2O6P, charge 1, SMILES CCCCCCCCCCCCCC=CC(O)C(COP(=O)(O)OCC[N+](C)(C)C)N=C(O)CCCCCCCCCCCCCCCCCCCCC
- H(+) (MNXM1; mnx:PROTON), H, charge 1, SMILES [H+]
- ADP (MNXM40333; chebi:456216), C10H12N5O10P2, charge -3, SMILES NC1=NC=NC2=C1N=CN2[C@@H]1O[C@H](COP(=O)([O-])OP(=O)([O-])[O-])[C@@H](O)[C@H]1O
- phosphate (MNXM9; chebi:43474), HO4P, charge -2, SMILES [H]OP(=O)([O-])[O-]
- ATP (MNXM3; chebi:30616), C10H12N5O13P3, charge -4, SMILES NC1=NC=NC2=C1N=CN2[C@@H]1O[C@H](COP(=O)([O-])OP(=O)([O-])OP(=O)([O-])[O-])[C@@H](O)[C@H]1O
- H2O (WATER; mnx:WATER), H2O, charge 0, SMILES [H]O[H]

The same reaction in each source database:
- VMH SPHMYLN18122_hs_ATPt: Water [cytosol] + ATP [cytosol] + Sm (D18:1/22:0), Sphingomyelin [cytosol] => h [cytosol] + ADP [cytosol] + hydrogenphosphate [cytosol] + Sm (D18:1/22:0), Sphingomyelin [extracellular]
